Prickle1 mouse PMID:19706528
Organism: Mus musculus
Type: Gene Ontology causal activity model

Activities:
1. activity of Prickle1 [PMID 19706528]
   occurs in: epiblast cell [PMID 19706528]
   part of: establishment of bipolar cell polarity involved in cell morphogenesis [PMID 19706528]

2. activity of Prickle1 [PMID 19706528]
   part of: primitive streak formation [PMID 19706528]

3. activity of Prickle1 [PMID 19706528]
   part of: anterior visceral endoderm cell migration [PMID 19706528]

4. activity of Prickle1 [PMID 19706528]
   part of: extracellular matrix assembly [PMID 19706528]

5. activity of Prickle1 [PMID 19706528]
   part of: mitotic spindle assembly [PMID 19706528]

Gene products: Prickle1